Akap13: innate immunity interactions
Curated in InnateDB. Organism: Mus musculus.

Tal1 interacts with Akap13 (physical association; Akap13 dna). chromatin immunoprecipitation assay, hematopoietic progenitor cell, hematopoietic cell line, PMID 19346495